PRSS23: pathway-derived functional interactions
Reactome functional interaction network. Organism: Homo sapiens.

PRSS23 acts on and is acted on by [activation, catalysis, same complex, shared input] FAM20C.
PRSS23 is acted on by [activation] FAM20A.